mir34b (ZFIN:ZDB-MIRNAG-071012-2)
GO-CAM causal activity model. Organism: Danio rerio.

Annotated activities:
- mir34b acts causally upstream of or within cilium assembly [PMID 23698347]